PES1: innate immunity interactions
Curated in InnateDB. Organism: Homo sapiens.

- PES1 interacts with Stat3 (physical association). pull down, epithelial cell, embryonic kidney cell line, PMID 24013128
- RNF2 interacts with PES1 (physical association). anti bait coimmunoprecipitation, epithelial cell, prostate gland, PMID 24457600; affinity chromatography technology, PMID 24457600